MNXR178843: TRANS-RXNAVI-26524.ce.brachyexp.CPD-10313_CPD-10313

Reaction: PMF [side 1] + UDP-2,3-diacetamido-2,3-dideoxy-alpha-D-glucuronate [side 1] = PMF [side 2] + UDP-2,3-diacetamido-2,3-dideoxy-alpha-D-glucuronate [side 2]
Mass and charge balanced. Transport between compartments.
Compounds:
- PMF (MNXM01; mnx:PMF), H, charge 1, SMILES [H+]
- UDP-2,3-diacetamido-2,3-dideoxy-alpha-D-glucuronate (MNXM5974; chebi:58745), C19H25N4O18P2, charge -3, SMILES CC(=O)N[C@H]1[C@@H](OP(=O)([O-])OP(=O)([O-])OC[C@H]2O[C@@H](N3C=CC(=O)NC3=O)[C@H](O)[C@@H]2O)O[C@H](C(=O)[O-])[C@@H](O)[C@@H]1NC(C)=O

The same reaction in each source database:
- ModelSEED rxn29556 (TRANS-RXNAVI-26524.ce.brachyexp.CPD-10313_CPD-10313): H+ [outside] + UDP-2,3-diacetamido-2,3-dideoxy-alpha-D-glucuronate [outside] = H+ [inside] + UDP-2,3-diacetamido-2,3-dideoxy-alpha-D-glucuronate [inside]
